Caption: Cellular consequences of an aberrant tricarboxylic acid (TCA) cycle in PPGLs. In the normal cell state, the TCA cycle operates at normal capacity, generating ATP and keeping extra-mitochondrial levels of onco-metabolites (succinate, fumarate, and α-ketoglutarate (α-KG)) derivative levels low. Thus, the diverse group of α-KG dependent dioxygenase enzymes (including PHD enzymes targeting the HIF oncoprotein for degradation as well as TET proteins responsible for de-methylating the genome) is functional. Upon aberrant TCA cycle regulation (via mutations in genes encoding enzymes catalyzing key steps of the TCA cycle), accumulation of extra-mitochondrial succinate, fumarate and α-KG metabolites will inhibit dioxygenase function, leading to impaired PHD and TET enzyme activity—thereby promoting HIF pathway activation and genomic hypermethylation
Paper: Challenges in Paragangliomas and Pheochromocytomas: from Histology to Molecular Immunohistochemistry. C. Christofer Juhlin. Endocr Pathol. 2021;32(2):228-244. PMC8116282, F5
Pathway figure: Challenges in Paragangliomas and Pheochromocytomas: from Histology to Molecular Immunohistochemistry
